A biochemical reaction

Equation
Taxifolin + 2-Oxoglutarate + Oxygen <=> Quercetin + Succinate + CO2 + H2O

Compounds
- H2O (C00001, H2O)
- Oxygen (C00007, O2)
- CO2 (C00011, CO2)
- 2-Oxoglutarate (C00026, C5H6O5)
- Succinate (C00042, C4H6O4)
- Quercetin (C00389, C15H10O7)
- Taxifolin (C01617, C15H12O7)

Substrate-product pairs
- Quercetin / Taxifolin (RC00657)

Pathways
- Flavonoid biosynthesis (map00941)
- Metabolic pathways (map01100)
- Biosynthesis of secondary metabolites (map01110)

Name of this reaction: dihydroflavonol,2-oxoglutarate:oxygen oxidoreductase
KEGG reaction R02160

Enzymes
- flavonol synthase (EC 1.14.20.6)

Orthologs
- flavonol synthase (FLS, K05278): Arabidopsis FLS1, FLS6, FLS2, FLS3, FLS4, FLS5

Comment
- flavonol synthase

Cross-references
- RHEA: 61139
